PHOSPHO-PHOQ (cpd29516) in ModelSEED biochemistry

Formed in:
- ATP + PHOQ-MONOMER <=> ADP + PHOSPHO-PHOQ (rxn28065)
Consumed in:
- PHOP-MONOMER + PHOSPHO-PHOQ <=> PHOQ-MONOMER + PHOSPHO-PHOP (rxn28064)